GSC (goosecoid homeobox)
Signalling relations curated in SPIKE. Organism: Homo sapiens.

Upstream: HHEX regulates (effect not stated) GSC by transcription regulation [Brickman 2000, PMID 10804173] [Williams 2008, PMID 18755198]
Interacts with: FOXA2 [PMID 12642491]; GIGYF1 (IP) [PMID 16713569]